Candidate Homo sapiens genes, from OCR of the figure and alias matching: METTL3, TIRAP, CD40, CD4, CD80, YTHDF1, CD86, FTO, LDHA, CCR7
Candidate Mus musculus genes, from OCR of the figure and alias matching: Mettl3, Tirap, Cd40, Cd4, Cd80, Ythdf1, Cd86, Hif1a, Fto, Ldha, Ccr7

Caption: Effects of m6A on the normal maturation and physiological function of DCs. (A) the role of m6A in the maturation of DCs and activation of T cells. The m6A modification of Trap transcription factor in DCs promotes the translation of CD40, CD80, and TLR4 signals on its membrane surface, which not only activates T cells but also enhances the production of cytokines induced by TLR4/NF-κB signals. (B) the role of m6A in the migration of mature DCs. Stimulation of CCR7 activates the HIF-1α transcription factor pathway in DC. m6A modified lnc-Dpf3 directly binds to HIF-1α and inhibits the transcription of HIF-1α-dependent glycolytic gene LDHA, thus inhibiting the glycolytic metabolism and migration ability of DCs. (C) m6A mediated the antitumor effect of DCs. Transcript Flt3L encoding lysosomal protease is labeled with m6A and recognized by YTHDF1, which enhances the translation of lysosomal cathepsin in DCs. However, the deletion of YTHDF1 in classical dendritic cells leads to its inhibition, which significantly enhances the cross-presentation ability of tumor antigen, and makes CD8+T cells highly express PD-L1 and IFN-γ.
Paper: The Emerging Clinical Application of m6A RNA Modification in Inflammatory Bowel Disease and Its Associated Colorectal Cancer. Xinwei Xu, et al. J Inflamm Res. 2021;14:3289-3306. PMC8289367, F2
Pathway figure: Emerging Clinical Application of m6A RNA Modification in Inflammatory Bowel Disease and Its Associated Colorectal Cancer
